Signal attenuation

Organism: Homo sapiens
Source: Reactome R-HSA-74749

Now with the complete receptor-ligand dissociation and subsequent degradation of insulin in the endosomal lumen, the endosomally associated protein tyrosine phosphatases (PTPs) complete the receptor dephosphorylation. So too are all the receptor substrates dephosphorylated leading to the collapse of the signalling complexes and signal attenuation.

Part of: Insulin receptor signalling cascade

Steps, following the curated links (steps without a link are placed after those that make their inputs):

1. MAPK3,(MAPK1) phosphorylates GRB2-1:SOS1:p-Y427-SHC1
Reaction: GRB2-1:SOS1:p-Y427-SHC1 + 4 ATP → 4 ADP + GRB2-1:p-4S-SOS1:p-Y427-SHC1
Takes place in: cytosol
Catalyst: MAPK3,(MAPK1), protein serine/threonine kinase activity (EC 2.7.11.-)
At the beginning of this reaction, 1 molecule of 'ATP', and 1 molecule of 'GRB2:SOS:SHC-P' are present. At the end of this reaction, 1 molecule of 'GRB2:SHC-P', 1 molecule of 'phospho-SOS', and 1 molecule of 'ADP' are present.
Where:
  GRB2-1:SOS1:p-Y427-SHC1 = complex of GRB2-1:SOS1, p-Y427-SHC1
  GRB2-1:SOS1 = complex of GRB2-1, SOS1
  p-Y427-SHC1: with O4'-phospho-L-tyrosine at 427
  GRB2-1:p-4S-SOS1:p-Y427-SHC1 = complex of p-Y427-SHC1, GRB2-1:p-4S-SOS1
  GRB2-1:p-4S-SOS1 = complex of p-4S-SOS1, GRB2-1
  p-4S-SOS1: with O-phospho-L-serine at 1132, O-phospho-L-serine at 1167, O-phospho-L-serine at 1178, O-phospho-L-serine at 1193
  MAPK3,(MAPK1) = any of MAPK3, MAPK1
PMID: 7739560
Follows, from another pathway: GRB2-1:SOS1 binds p-Y427-SHC1 (in Insulin receptor signalling cascade)
Followed by: step 2

2. GRB2-1:p-4S-SOS1:p-Y427-SHC1 dissociates
Reaction: GRB2-1:p-4S-SOS1:p-Y427-SHC1 → p-Y427-SHC1 + GRB2-1:p-4S-SOS1
Takes place in: cytosol
p-Y427-SHC1 dissociates from GRB2-1:p-4S-SOS1
PMID: 7739560

3. De-phosphorylation of p-Y427-SHC1
Reaction: p-Y427-SHC1 → Pi + SHC1(1-583)
Takes place in: cytosol
Catalyst: protein tyrosine phosphatase, protein tyrosine phosphatase activity (EC 3.1.3.48)
At the beginning of this reaction, 1 molecule of 'phospho-SHC' is present. At the end of this reaction, 1 molecule of 'Orthophosphate', and 1 molecule of 'SHC transforming protein' are present.
This reaction takes place in the 'cytosol' and is mediated by the 'protein tyrosine phosphatase activity' of 'protein tyrosine phosphatase' (Sasaoka et al. 1996).
This is a black box event since the event of dephosphorylation is inferred from other reaction where this process occurs after other stimulation (Gu et al. 1999).
PMID: 8702728, 21884975, 10427092
Follows, from another pathway: Dissociation of p-Y427-SHC1 from insulin receptor (in Insulin receptor signalling cascade)

4. MAPK3,(MAPK1) phosphorylates GRB2-1:SOS1:p-Y-IRS1,p-Y-IRS2
Reaction: GRB2-1:SOS1:p-Y-IRS1,p-Y-IRS2 + 4 ATP → 4 ADP + GRB2:p-4S-SOS1:p-Y-IRS1,p-Y-IRS2
Takes place in: cytosol
Catalyst: MAPK3,(MAPK1), protein serine/threonine kinase activity (EC 2.7.11.-)
At the beginning of this reaction, 4 molecules of 'ATP', and 1 molecule of 'GRB2:SOS:IRS-P' are present. At the end of this reaction, 1 molecule of 'GRB2:IRS-P', 1 molecule of 'phospho-SOS', and 4 molecules of 'ADP' are present.
This reaction takes place on the 'internal side of plasma membrane' and is mediated by the 'kinase activity' of 'ERK1'.
Where:
  GRB2-1:SOS1:p-Y-IRS1,p-Y-IRS2 = complex of GRB2-1:SOS1, p-Y-IRS1,p-Y-IRS2
  p-Y-IRS1,p-Y-IRS2 = any of p-Y-IRS1, p-Y-IRS2
  p-Y-IRS1: with O4'-phospho-L-tyrosine
  p-Y-IRS2: with O4'-phospho-L-tyrosine
  GRB2:p-4S-SOS1:p-Y-IRS1,p-Y-IRS2 = complex of p-Y-IRS1,p-Y-IRS2, GRB2-1:p-4S-SOS1
PMID: 8816480, 7739560
Follows, from another pathway: GRB2-1:SOS1 binds p-IRS1,p-IRS2 (in SOS-mediated signalling); GRB2:SOS1:p-Y-IRS1,p-Y-IRS2 mediated nucleotide exchange of RAS (in SOS-mediated signalling)
Followed by: step 5

5. GRB2:p-4S-SOS1:p-Y-IRS1,p-Y-IRS2 dissociates
Reaction: GRB2:p-4S-SOS1:p-Y-IRS1,p-Y-IRS2 → p-Y-IRS1,p-Y-IRS2 + GRB2-1:p-4S-SOS1
Takes place in: cytosol
p-Y-IRS1,p-Y-IRS2 dissociates from GRB2-1:p-4S-SOS1
PMID: 7739560

6. Dephosphorylation of p-Y-IRS1,p-Y-IRS2
Reaction: p-Y-IRS1,p-Y-IRS2 → IRS1,2 + Pi
Takes place in: cytosol
Catalyst: protein tyrosine phosphatase, protein tyrosine phosphatase activity (EC 3.1.3.48)
At the beginning of this reaction, 1 molecule of 'phospho-IRS' is present. At the end of this reaction, 1 molecule of 'Orthophosphate', and 1 molecule of 'IRS' are present.
This reaction takes place in the 'cytosol' and is mediated by the 'protein tyrosine phosphatase activity' of 'protein tyrosine phosphatase' (Pederson et al.2001).
Where:
  IRS1,2 = any of IRS2, IRS1(1-1242)
PMID: 11147790
Follows, from another pathway: Dissociation of IRS-P from insulin receptor (in IRS activation)

7. Binding of Grb10 to the insulin receptor
Reaction: Insulin:p-6Y-Insulin receptor [plasma membrane] + GRB10 [cytosol] → GRB10:INSR [plasma membrane]
Grb10 negatively regulates the insulin-dependent phosphatidylinositol 3-kinase/Akt signaling pathway by disrupting the association of IRS-1/IRS-2 with the insulin receptor (Wick et al, 2003;Langlais et al, 2004).
Where:
  Insulin:p-6Y-Insulin receptor = complex of Insulin, p-6Y-insulin receptor
  Insulin = complex of 2xHC-INS(25-54), 4xHC-INS(90-110)
  2xHC-INS(25-54): with L-cystine (cross-link) at 31, L-cystine (cross-link) at 43
  4xHC-INS(90-110): with L-cystine (cross-link) at 95, L-cystine (cross-link) at 109, L-cystine (cross-link) at 96
  p-6Y-insulin receptor = complex of 2 INSR(28-758), 2 p-6Y-INSR(763-1382)
  p-6Y-INSR(763-1382): with O4'-phospho-L-tyrosine at 999, O4'-phospho-L-tyrosine at 1185, O4'-phospho-L-tyrosine at 1189, O4'-phospho-L-tyrosine at 1190, O4'-phospho-L-tyrosine at 1355, O4'-phospho-L-tyrosine at 1361
  GRB10:INSR = complex of Insulin:p-6Y-Insulin receptor, GRB10
PMID: 12493740, 14615605
Follows, from another pathway: Autophosphorylation of insulin receptor (in Signaling by Insulin receptor)

Participating genes (10): GRB10, GRB2, INS, INSR, IRS1, IRS2, MAPK1, MAPK3, SHC1, SOS1